MNXR115926: glutamate--tRNA ligase

Reaction: diphosphate (MNXM11) + AMP (MNXM728294) + an L-glutamyl-[tRNAGlu] (MNXM731033) = ATP (MNXM3) + L-glutamate (MNXM741173) + a tRNAglu (MNXM90886)
Not balanced or not checked.
EC numbers: 6.1.1.17 (glutamate--tRNA ligase)

The same reaction in each source database:
- MetaCyc GLURS-RXN: a tRNAglu + L-glutamate + ATP => an L-glutamyl-[tRNAGlu] + diphosphate + AMP
